Pathway figure: PHLPP suppresses the PI3K/Akt signalling pathway
Paper: Suppression of Survival Signalling Pathways by the Phosphatase PHLPP. Audrey K. O'Neill, et al. FEBS J. ;280(2):572-583. PMC3770140, F2
Candidate Homo sapiens genes, from OCR of the figure and alias matching: PTEN, MTOR, MST1
Candidate Mus musculus genes, from OCR of the figure and alias matching: Pten, oh, Mtor, Mst1

Caption: PHLPP suppresses the PI3K/Akt signalling pathway. Upon activation of growth factor receptors, PI3K is recruited by insulin receptor substrate-1 (IRS-1) and other proteins to the receptors, where it is activated by phosphorylation, resulting in production of the second messenger PIP3 at the plasma membrane. Upon this stimulus, Akt translocates to the plasma membrane, where it is activated by phosphorylation at the activation loop (T308) and hydrophobic motif (S473). Fully phosphorylated, active Akt phosphorylates a range of downstream substrates, including TSC2, which indirectly regulates mTOR, and GSK3β. Several phosphatases (bright red) act to restrain PI3K/Akt pathway activation, including the lipid phosphatase PTEN, which dephosphorylates PIP3, removing the upstream signal for Akt activation, and the protein phosphatases PP2A and PHLPP, which dephosphorylate Akt at T308 (the activation loop) and S473 (the hydrophobic motif), respectively. Note that PHLPP also dephosphorylates S6K1 at its hydrophobic motif, repressing protein synthesis and activating the S6K/IRS-1 feedback loop. PHLPP expression is tightly regulated downstream of Akt, resulting in negative feedback via two mechanisms. First, mTORC1 activation increases PHLPP1 and PHLPP2 protein translation via activation of S6K and inhibition of 4EBP1; second, GSK3β-mediated phosphorylation of PHLPP1 results in increased PHLPP degradation mediated by the E3 ligase β-TrCP. Thus, repression of GSK3β by Akt prevents PHLPP degradation and increases PHLPP protein levels.
